Organism: Homo sapiens
Category: Drug Action

Compounds and other labels in the diagram
Rubidium

Pathway: Rubidium Rb-82 Drug Metabolism Action Pathway (PW146163)